(S)-3-Hydroxy-3-methylglutaryl-CoA
KEGG compound C00356
Also called: Hydroxymethylglutaryl-CoA; Hydroxymethylglutaroyl coenzyme A; HMG-CoA; 3-Hydroxy-3-methylglutaryl-CoA

[Properties]
- Formula: C27H44N7O20P3S
- Exact mass: 911.1575
- Mol weight: 911.66

[Reactions]
- (S)-3-Hydroxy-3-methylglutaryl-CoA <=> Acetyl-CoA + Acetoacetate (R01360, EC 4.1.3.4)
- (S)-3-Hydroxy-3-methylglutaryl-CoA + CoA <=> Acetyl-CoA + H2O + Acetoacetyl-CoA (R01978, EC 2.3.3.10)
- (R)-Mevalonate + CoA + 2 NAD+ <=> (S)-3-Hydroxy-3-methylglutaryl-CoA + 2 NADH + 2 H+ (R02081, EC 1.1.1.88)
- (R)-Mevalonate + CoA + 2 NADP+ <=> (S)-3-Hydroxy-3-methylglutaryl-CoA + 2 NADPH + 2 H+ (R02082, EC 1.1.1.34)
- (S)-3-Hydroxy-3-methylglutaryl-CoA + H2O <=> CoA + 3-Hydroxy-3-methylglutarate (R02083, EC 3.1.2.5)
- Succinyl-CoA + 3-Hydroxy-3-methylglutarate <=> Succinate + (S)-3-Hydroxy-3-methylglutaryl-CoA (R02084, EC 2.8.3.13)
- (S)-3-Hydroxy-3-methylglutaryl-CoA <=> 3-Methylglutaconyl-CoA + H2O (R02085, EC 4.2.1.18)

[Pathways]
- Valine, leucine and isoleucine degradation (map00280)
- Butanoate metabolism (map00650)
- Terpenoid backbone biosynthesis (map00900)
- Biosynthesis of plant secondary metabolites (map01060)
- Biosynthesis of terpenoids and steroids (map01062)
- Biosynthesis of alkaloids derived from terpenoid and polyketide (map01066)
- Biosynthesis of plant hormones (map01070)
- Metabolic pathways (map01100)
- Biosynthesis of secondary metabolites (map01110)
- Ferroptosis (map04216)
- HMG-CoA reductase inhibitors (map07024)

[Modules]
- Leucine degradation, leucine => acetoacetate + acetyl-CoA (M00036)
- Ketone body biosynthesis, acetyl-CoA => acetoacetate/3-hydroxybutyrate/acetone (M00088)
- C5 isoprenoid biosynthesis, mevalonate pathway (M00095)
- C5 isoprenoid biosynthesis, mevalonate pathway, archaea (M00849)

[Classification]
- Lipids > FA  Fatty acyls > FA07 Fatty esters > FA0705 Fatty acyl CoAs

[Cross-references]
- CAS: 1553-55-5
- PubChem: 3649
- LIPIDMAPS: LMFA07050116
- KNApSAcK: C00007270
- PDB-CCD: HMG[PDBj]
